# two-component system, OmpR family, flagellar system response regulator FtcR
KEGG ortholog K21603
Symbol: ftcR

Functional classification:
- KEGG Orthology (KO) > Brite Hierarchies > Protein families: signaling and cellular processes > Two-component system
- Two-component system > OmpR family > Unclassified

Cross-references:
- COG: COG0745

References:
- Leonard S et al. FtcR is a new master regulator of the flagellar system of Brucella melitensis 16M with homologs in Rhizobiaceae. J Bacteriol 189:131-41 (2007) PMID:17056750
